Ear1 (MGI:MGI:108021)
Organism: Mus musculus
Type: Gene Ontology causal activity model

Other statements:
- Ear1 (located in cytoplasm) [direct assay: PMID 22677423]